Organism: Bacillus subtilis 168
Source: SubtiWiki

Genes in order:
1. yqzO (BSU_26259): unknown
2. yqaN (BSU_26250): unknown

Sigma factor: sigA
Repressed by: sknR

Operon: yqzO to yqaN operon
